A human signalling or metabolic network element (an asterisk marks a variant)

[Definition]
RNF168 -> RAD18+UBB == SLF1+SLF2 == SMC5-SMC6

[Steps]
1) RNF168 activates RAD18+UBB.
2) RAD18+UBB forms a complex with SLF1+SLF2.
3) SLF1+SLF2 forms a complex with SMC5-SMC6 (SMC5+SMC6+NSMCE1+NSMCE2+NSMCE3+NSMCE4A).

[Genes]
* RNF168; ring finger protein 168 (GeneID 165918)
* RAD18; RAD18 E3 ubiquitin protein ligase (GeneID 56852)
* UBB; ubiquitin B (GeneID 7314)
* SLF1; SMC5-SMC6 complex localization factor 1 (GeneID 84250)
* SLF2; SMC5-SMC6 complex localization factor 2 (GeneID 55719)
* SMC5; structural maintenance of chromosomes 5 (GeneID 23137)
* SMC6; structural maintenance of chromosomes 6 (GeneID 79677)
* NSMCE1; NSE1 homolog, SMC5-SMC6 complex component (GeneID 197370)
* NSMCE2; NSE2 (MMS21) homolog, SMC5-SMC6 complex SUMO ligase (GeneID 286053)
* NSMCE3; NSE3 homolog, SMC5-SMC6 complex component (GeneID 56160)
* NSMCE4A; NSE4 homolog A, SMC5-SMC6 complex component (GeneID 54780)

Name of this network: Loading of the SMC5-SMC6 complex
KEGG network element N01636, Homo sapiens
Type: Reference

[Network maps]
* Double-strand break repair (nt06506)

[References]
* Oravcova M and Boddy MN. Recruitment, loading, and activation of the Smc5-Smc6 SUMO ligase. Curr Genet 65:669-676 (2019) doi:10.1007/s00294-018-0922-9
* Raschle M et al. DNA repair. Proteomics reveals dynamic assembly of repair complexes during bypass of DNA cross-links. Science 348:1253671 (2015) doi:10.1126/science.1253671
